The calciquestrin (CASQ) Family (TC 8.A.88)

Transporter Classification Database family. Class 8: Accessory Factors Involved in Transport; subclass 8.A: Auxiliary transport proteins. Superfamily: LysE Superfamily.

Calsequestrins (CSR1 and CSR2) are high-capacity, moderate affinity, calcium-binding proteins that act as internal calcium stores in the lumin of the muscle sarcoplasmic reticulum (SR). Calcium ions are bound by clusters of acidic residues at the protein surface, often at the interface between subunits. The protein can bind around 80 Ca2+ ions. It regulates the release of lumenal Ca2+ via the ryanodine calcium release channel RYR1 (TC# 1.A.3.1.2) which plays an important role in triggering muscle contraction (Sanchez et al. 2012). CSR also negatively regulates store-operated Ca2+ entry (SOCE) activity (Zhang et al. 2016).